MANF inhibiting HCC
Mesencephalic Astrocyte‐Derived Neurotrophic Factor Inhibits Liver Cancer Through Small Ubiquitin‐Related Modifier (SUMO)ylation‐Related Suppression of NF‐κB/Snail Signaling Pathway and Epithelial‐Mesenchymal Transition. Jun Liu, et al. Hepatology. 2020 Apr;71(4):1262-1278. PMC7187412, F8

Schematic diagram of MANF inhibiting HCC. The nuclear import of p65 triggers the transcription of NF‐κB target genes. SUMO1 mediates MANF SUMOylation and nuclear import. SUMOylation of p65 recruits MANF to form a repressor complex to shut down NF‐κB signaling. As a result, the downstream genes of the NF‐κB signal pathway, such as Snail1 and TNF‐α, were inhibited. Subsequently, hepatocyte EMT and HCC were suppressed.
